CCKAR: pathway-derived functional interactions
Reactome functional interaction network. Organism: Homo sapiens.

CCKAR is acted on by [catalysis, shared input] CYSLTR1, CYSLTR2.
CCKAR is functionally linked, without direction, to [same complex, shared input] CCK, GNA11, GNA14, GNA15, GNAQ, GNB1, GNG2.